Working model of how MAD2 downregulation promotes asymmetric division and reduces tumor growth and invasion in MKN45 cell line
Targeting MAD2 modulates stemness and tumorigenesis in human Gastric Cancer cell lines. Natalia Pajuelo-Lozano, et al. Theranostics. 2020;10(21):9601-9618. PMC7449921, Figure 8

Working model of how MAD2 downregulation promotes asymmetric division and reduces tumor growth and invasion in MKN45 cell line. CSCs with high levels of MAD2 (left) enhances symmetric division and increases tumor growth by activating the signaling pathway CXCR4-SNAI2-MMP1. Targeting MAD2, with shMAD2L1 or M2i-1 inhibitor (right), could downregulate this pathway, promoting GCSC asymmetric division and lower metastasis, and as a consequence, decreasing GCSC tumorigenic capacity.

Automatic matches of the figure's words to Homo sapiens gene names (unchecked): CXCR4, SNAI2, MMP1
